MNXR165567: reaction in the MetaNetX namespace

Reaction: N(6)-(4-O-phospho-D-erythrulosyl)-L-lysyl-[protein] (MNXM1091162) + H2O (WATER) = L-lysyl-[protein] (MNXM1091310) + D-erythrose 4-phosphate (MNXM258)
Not balanced or not checked.
Compounds:
- N(6)-(4-O-phospho-D-erythrulosyl)-L-lysyl-[protein] (MNXM1091162; rheaG:15798)
- H2O (WATER; mnx:WATER), H2O, charge 0, SMILES [H]O[H]
- L-lysyl-[protein] (MNXM1091310; rheaG:9752)
- D-erythrose 4-phosphate (MNXM258; chebi:16897), C4H7O7P, charge -2, SMILES O=C[C@H](O)[C@H](O)COP(=O)([O-])[O-]

The same reaction in each source database:
- Rhea 12925: D-erythrose 4-phosphate + L-lysyl-[protein] = N(6)-(4-O-phospho-D-erythrulosyl)-L-lysyl-[protein] + H2O
